Reaction: 5 Glycyl-tRNA(Gly) + Undecaprenyl-diphospho-N-acetylmuramoyl-(N-acetylglucosamine)-L-alanyl-D-isoglutaminyl-L-lysyl-D-alanyl-D-alanine <-> 5 tRNA(Gly) + Undecaprenyl-diphospho-N-acetylmuramoyl-(N-acetylglucosamine)-L-alanyl-D-isoglutaminyl-L-lysyl-(glycyl)5-D-alanyl-D-alanine (SABIO-RK)